Trpm1 (MGI:MGI:1330305)
GO-CAM causal activity model. Organism: Mus musculus.

Annotated activities:
- Trpm1 acts causally upstream of or within intracellular protein localization (input rod bipolar cell (sensu Mus); input Tpbg) [PMID 31891182]
- Trpm1 acts causally upstream of or within cellular response to light stimulus (occurs in ON-bipolar cell) [PMID 19966281]
- Trpm1 acts causally upstream of or within intracellular protein localization (input Tpbg; input rod bipolar cell (sensu Mus)) [PMID 31891182]
- Trpm1 acts causally upstream of or within retinal rod cell development [PMID 19966281]
- Trpm1 acts causally upstream of or within signal transduction [PMID 19966281]
- Trpm1 acts causally upstream of or within cellular response to light stimulus (occurs in retina) [PMID 21052544]
- Trpm1 has monoatomic cation channel activity [PMID 19966281]
Other statements:
- Trpm1 (located in new growing cell tip (part of ON-bipolar cell)) [PMID 19966281]